MNXR177903: RXN66-146.c

Reaction: (S)-nicotine (MNXM727560) + Reduced-Flavoproteins (MNXM728243) + O2 (MNXM735438) = Oxidized-Flavoproteins (MNXM729102) + 2'-Hydroxynicotine (MNXM9739) + H2O (WATER)
Not balanced or not checked.
EC numbers: 1.14.14.1 (unspecific monooxygenase)

The same reaction in each source database:
- ModelSEED rxn26794 (RXN66-146.c): O2 + Nicotine + Reduced-Flavoproteins = H2O + H+ + 2'-hydroxynicotine + Oxidized-Flavoproteins
- ModelSEED rxn26795 (RXN66-146.r): O2 + Nicotine + Reduced-Flavoproteins = H2O + H+ + 2'-hydroxynicotine + Oxidized-Flavoproteins
